Organism: Homo sapiens
Source: CORUM
Purification: anti bait coimmunoprecipitation
Reference: PMID 8224841

Subunits (2):
- MAX (MYC associated transcriptional regulator X): Protein max
- MXD1 (MAX dimerization protein 1): Max dimerization protein 1

Complex: MAD-MAX complex
Cell differentiation is accompanied by a change from MYC-MAX complexes (undifferentiated cells) to MAD-MAX complexes (differentiated cells). The ability of MAD to compete with MYC for binding to MAX and to repress MYC transcriptional activation suggests that MAD opposes the function of MYC.
Functions: DNA binding; nucleus; negative regulation of DNA-templated transcription
